Glycolipid biosynthesis in Sus scrofa (Pig)

Class: Glycolipid biosynthesis

Member: CMP-N-acetylneuraminate-beta-galactosamide-alpha-2,3-sialyltransferase 1, gene ST3GAL1, UniProt Q02745, EC 2.4.3.4, 2.4.3.2
  a beta-D-galactosyl-(1->3)-N-acetyl-alpha-D-galactosaminyl derivative + CMP-N-acetyl-beta-neuraminate => an N-acetyl-alpha-neuraminyl-(2->3)-beta-D-galactosyl-(1->3)-N-acetyl-alpha-D-galactosaminyl derivative + CMP + H(+) [RHEA:21616] PMID:19820709, PMID:8288606
  a ganglioside GM1 (d18:1(4E)) + CMP-N-acetyl-beta-neuraminate => a ganglioside GD1a (d18:1(4E)) + CMP + H(+) [RHEA:18021] PMID:8288606
  ganglioside GM1 (d18:1(4E)/18:0) + CMP-N-acetyl-beta-neuraminate => ganglioside GD1a (18:1(4E)/18:0) + CMP + H(+) [RHEA:48248]
  a ganglioside GA1 (d18:1(4E)) + CMP-N-acetyl-beta-neuraminate => a ganglioside GM1b (d18:1(4E)) + CMP + H(+) [RHEA:47560] PMID:8288606
  a ganglioside GD1b + CMP-N-acetyl-beta-neuraminate => a ganglioside GT1b + CMP + H(+) [RHEA:48240]
  a 3-O-[beta-D-galactosyl-(1->3)-N-acetyl-alpha-D-galactosaminyl]-L-threonyl-[protein] + CMP-N-acetyl-beta-neuraminate => a 3-O-[N-acetyl-alpha-neuraminyl-(2->3)-beta-D-galactosyl-(1->3)-N-acetyl-alpha-D-galactosaminyl]-L-threonyl-[protein] + CMP + H(+) [RHEA:56208]
  a 3-O-[beta-D-galactosyl-(1->3)-N-acetyl-alpha-D-galactosaminyl]-L-seryl-[protein] + CMP-N-acetyl-beta-neuraminate => a 3-O-[N-acetyl-alpha-neuraminyl-(2->3)-beta-D-galactosyl-(1->3)-N-acetyl-alpha-D-galactosaminyl]-L-seryl-[protein] + CMP + H(+) [RHEA:56204]
  Location: Golgi apparatus, Golgi stack membrane; Single-pass type II membrane protein. Golgi apparatus, trans-Golgi network membrane; Single-pass type II membrane protein. Secreted
  Function: A beta-galactoside alpha2->3 sialyltransferase involved in terminal sialylation of glycoproteins and glycolipids (PubMed:19820709, PubMed:8288606). Catalyzes the transfer of sialic acid (N-acetyl-neuraminic acid; Neu5Ac) from the nucleotide sugar donor CMP-Neu5Ac onto acceptor Galbeta-(1->3)-GalNAc-terminated glycoconjugates through an alpha2-3 linkage (PubMed:19820709, PubMed:8288606). Adds sialic acid to the core 1 O-glycan, Galbeta-(1->3)-GalNAc-O-Ser/Thr, which is a major structure of mucin-type O-glycans (PubMed:19820709, PubMed:8288606). As part of a homeostatic mechanism that regulates CD8-positive T cell numbers, sialylates core 1 O-glycans of T cell glycoproteins, SPN/CD43 and PTPRC/CD45. Prevents premature apoptosis of thymic CD8-positive T cells prior to peripheral emigration, whereas in the secondary lymphoid organs controls the survival of CD8-positive memory T cells generated following a successful immune response (By similarity). Transfers sialic acid to asialofetuin, presumably onto Galbeta-(1->3)-GalNAc-O-Ser (PubMed:8288606). Sialylates GM1a, GA1 and GD1b gangliosides to form GD1a, GM1b and GT1b, respectively (By similarity) (PubMed:8288606).
  Evidence for the pathway: curator inference (PMID:8288606)
